Organism: Helicobacter pylori (strain J99 / ATCC 700824) (Campylobacter pylori J99)

Sub-pathway: XMP from IMP
Step 1 of 1: Inosine-5'-monophosphate dehydrogenase, gene guaB (jhp_0768), UniProt Q9ZL14, EC 1.1.1.205
  IMP + NAD(+) + H2O = XMP + NADH + H(+) [RHEA:11708]
  Cofactors: K(+)
  Regulation: Mycophenolic acid (MPA) is a non-competitive inhibitor that prevents formation of the closed enzyme conformation by binding to the same site as the amobile flap. In contrast, mizoribine monophosphate (MZP) is a competitive inhibitor that induces the closed conformation. MPA is a potent inhibitor of mammalian IMPDHs but a poor inhibitor of the bacterial enzymes. MZP is a more potent inhibitor of bacterial IMPDH.
  Function: Catalyzes the conversion of inosine 5'-phosphate (IMP) to xanthosine 5'-phosphate (XMP), the first committed and rate-limiting step in the de novo synthesis of guanine nucleotides, and therefore plays an important role in the regulation of cell growth.
  Evidence for the pathway: by sequence model

Pathway: XMP biosynthesis via de novo pathway (purine metabolism) in Helicobacter pylori (strain J99 / ATCC 700824) (Campylobacter pylori J99).
